MNXR166122: protein-disulfide reductase (glutathione)

Reaction: [protein]-disulfide (MNXM1090169) + 2 glutathione (MNXM490899) = [protein]-dithiol (MNXM1090170) + glutathione disulfide (MNXM1371191)
Not balanced or not checked.
Compounds:
- [protein]-disulfide (MNXM1090169; rheaG:10593)
- glutathione (MNXM490899; chebi:57925), C10H16N3O6S, charge -1, SMILES [NH3+][C@@H](CCC(=O)N[C@@H](CS)C(=O)NCC(=O)[O-])C(=O)[O-]
- [protein]-dithiol (MNXM1090170; rheaG:10594)
- glutathione disulfide (MNXM1371191; chebi:58297), C20H30N6O12S2, charge -2, SMILES [NH3+][C@@H](CCC(=O)N[C@@H](CSSC[C@H](NC(=O)CC[C@H]([NH3+])C(=O)[O-])C(=O)NCC(=O)[O-])C(=O)NCC(=O)[O-])C(=O)[O-]
EC numbers: 1.8.4.2 (protein-disulfide reductase (glutathione))

The same reaction in each source database:
- Rhea 21064: [protein]-disulfide + 2 glutathione = [protein]-dithiol + glutathione disulfide
